A biochemical reaction

## Equation
Pseudaminic acid + CTP <=> CMP-pseudaminic acid + Diphosphate

## Compounds
* Diphosphate (C00013, H4P2O7)
* CTP (C00063, C9H16N3O14P3)
* Pseudaminic acid (C20082, C13H22N2O8)
* CMP-pseudaminic acid (C20083, C22H34N5O15P)

## Substrate-product pairs
* Pseudaminic acid / CMP-pseudaminic acid (RC00152)

## Pathways
* Biosynthesis of various nucleotide sugars (map00541)
* Metabolic pathways (map01100)
* Biosynthesis of nucleotide sugars (map01250)

## Modules
* CMP-Pse5Ac7Ac biosynthesis, UDP-GlcNAc => CMP-Pse5Ac7Ac (M01007)

The reaction described above: CTP:pseudaminate cytidylyltransferase
KEGG reaction R09843

## Enzymes
* pseudaminic acid cytidylyltransferase (EC 2.7.7.81)

## Orthologs
* pseudaminic acid cytidylyltransferase (pseF, K15899)

## Cross-references
* RHEA: 32086
